map2k7 (ZFIN:ZDB-GENE-090312-186)
GO-CAM causal activity model. Organism: Danio rerio.

Annotated activities:
- map2k7 acts causally upstream of or within somitogenesis [PMID 20564202]